Bifunctional adenosylcobalamin biosynthesis protein cobU (cobU, PA1279); also called Adenosylcobinamide kinase, Adenosylcobinamide-phosphate guanylyltransferase

Organism: Pseudomonas aeruginosa PAO1
General function: Involved in nucleotide binding
Specific function: ATP-dependent phosphorylation of adenosylcobinamide and adds GMP to adenosylcobinamide phosphate

Reactions
Adenosyl cobinamide + Adenosine triphosphate => Adenosine diphosphate + Hydrogen ion + adenosylcobinamide phosphate + ADP
adenosylcobinamide phosphate + Guanosine triphosphate + Hydrogen ion => Pyrophosphate + Adenosylcobinamide-GDP

Metabolites
Adenosine triphosphate; Adenosyl cobinamide; Adenosyl cobinamide phosphate; Adenosylcobinamide-GDP; ADP; Guanosine diphosphate; Guanosine triphosphate; Hydrogen ion; Pyrophosphate

Gene Ontology
Function: adenosylcobinamide kinase activity; binding; catalytic activity; guanylyltransferase activity; kinase activity; nucleotide binding; nucleotidyltransferase activity; transferase activity; transferase activity, transferring phosphorus-containing groups
Process: biosynthetic process; cellular biosynthetic process; cofactor biosynthetic process; metabolic process